EC 2.3.1.157: glucosamine-1-phosphate N-acetyltransferase (BRENDA) (part 5 of 6)
Reaction: acetyl-CoA + alpha-D-glucosamine 1-phosphate = CoA + N-acetyl-alpha-D-glucosamine 1-phosphate

Function:
- analysis of structures of GlmUMtb bound to substrates of the acetyl transfer reaction; Mycobacterium tuberculosis [Jagtap 2012]
- the C-terminal tail region of the ST0452 protein might be important for recognition of the multiple substrates for amino-sugar-1-P AcTase activity. The ST0452 protein contains only two Cys residues, it is unlikely that Cys-Cys bonds contribute to its thermostability. Residue Asn331 in the ST0452 protein is essential for the GalN-1-P AcTase activity, but it is much less important and not essential for the GlcN-1-P AcTase activity. The C-terminal residues of the ST0452 protein enhance the turnover rate of its GalN-1-P AcTase catalytic activity and slightly suppress substrate binding. Residue H308 is essential for both amino-sugar-1-P AcTase activities of the ST0452 protein; Sulfurisphaera tokodaii [Zhang 2015]
- the catalytic mechanism operative in GlmUMtb performs a SN2 reaction, His374 and Asn397 act as catalytic residues by enhancing the nucleophilicity of the attacking amino group of glucosamine 1-phosphate. Ser416 and Trp460, on a short helix, provide important interactions for substrate binding. The enzyme shows an uncommon mode of binding with acetyl-CoA. GlmU from Mycobacterium tuberculosis possesses a unique 30-residue extension at the C-terminus. The adenine base of acetyl-CoA bound to GlmUMtb is buried at the interface of two monomers of the trimer; Mycobacterium tuberculosis [Jagtap 2012]
- evolution (N-acetyl-glucosamine-1-phosphate uridyltransferase, GlmU, is exclusive to prokaryotes, conserved both in Gram positive and Gram negative bacteria); Mycobacterium tuberculosis [Jagtap 2012]
- evolution (the GlmU proteins encoded by Yersinia pestis and Yersinia pseudotuberculosis are identical in amino acid sequence); Yersinia pseudotuberculosis [Patin 2015]
- malfunction (Deleting the C-terminal tail, i.e. residues 457-495, of GlmUMtb that provides these residues abolishes all acetyltransferase activity); Mycobacterium tuberculosis [Jagtap 2012]
- malfunction (GlmUMtb depletion perturbs cell wall structure and affects the bacterial survival in normoxia, overview); Mycobacterium tuberculosis [Soni 2015]
- metabolism (N-acetyl-glucosamine-1-phosphate uridyltransferase, GlmU, is a bifunctional enzyme involved in bacterial cell wall synthesis); Mycobacterium tuberculosis [Jagtap 2012]
- metabolism (pathway and metabolism of UDP-N-acetylglucosamine in prokaryotes and eukaryotes, overview); Haemophilus influenzae, Escherichia coli [Sharma 2016c]
- metabolism (the bifunctional enzyme is responsible for the final two steps of the synthesis of UDP-N-acetylglucosamine, which is an essential precursor of peptidoglycan); Mycobacterium tuberculosis [Craggs 2018]
- metabolism (the enzyme is involved in the cell wall biosynthesis of Gram-negative organisms); Haemophilus influenzae, Escherichia coli [Sharma 2016b]
- metabolism (the enzyme is responsible for the final two steps of the synthesis of UDP-N-acetylglucosamine, which is an essential precursor of peptidoglycan); Mycobacterium tuberculosis [Craggs 2018]
- metabolism (the enzymeis involved in the UDP-N-acetylglucosamine synthesis pathway, overview); Mycobacterium tuberculosis [Rani 2015]
- physiological function (GlmU is a bifunctional enzyme that is essential for bacterial growth, converting D-glucosamine 1-phosphate into UDPGlcNAc via acetylation and subsequent uridyl transfer); Staphylococcus aureus, Haemophilus influenzae, Escherichia coli, Streptococcus pneumoniae [Buurman 2011]
- physiological function (GlmU is a bifunctional enzyme with acetyltransferase activity in C-terminus, residues 251-495, and uridyltransferase activity in N-terminus, and it is involved in the biosynthesis of glycosyl donor UDP-N-acetylglucosamine); Mycobacterium tuberculosis [Zhou 2012]
- physiological function (GlmU is involved in the biosynthesis of UDP-N-acetylglucosamine-1-phosphate. It is a bifunctional protein with two independent active sites catalyzing acetyl transfer and uridyl transfer reactions on glucosamine-1-phosphate. It synthesizes two key intermediates of cell wall biosynthesis pathways, viz. N-acetylglucosamine-1-phosphate (GlcNAc-1-P) and UDP-GlcNAc. The acetyltransferase activity is catalyzed by the C-terminal domain. It is essential for the growth of the organism); Mycobacterium tuberculosis [Jagtap 2012]
- physiological function (N-acetyl-glucosamine-1-phosphate uridyltransferase (GlmU) is a bifunctional enzyme involved in bacterial cell wall synthesis and is exclusive to prokaryotes. The enzyme is regulated by PknB via phosphorylation at Thr418 causing downregulation of acetyltransferase); Mycobacterium tuberculosis [Jagtap 2012]
- physiological function (N-acetylglucosamine-1-phosphate uridyltransferase (GlmU) is a pivotal bifunctional enzyme, its N- and C-terminal domains catalyzes uridyltransferase, EC 2.7.7.23, and acetyltransferase, EC 2.3.1.157, activities, respectively. Final product of GlmU catalyzed reaction, uridine-diphospho-N-acetylglucosamine (UDP-GlcNAc), acts as sugar donor providing GlcNAc residues in the synthesis of peptidoglycan and a disaccharide linker (D-N-GlcNAc-1-rhamnose), the key structural components of Mycobacterium tuberculosis cell wall); Mycobacterium tuberculosis [Rani 2015]
- physiological function (absence of GlmU leads to extensive perturbation of bacterial morphology and substantial reduction in cell wall thickness under normoxic as well as hypoxic conditions. The acetyl- and uridyl-transferase activities of GlmU are independently essential for bacterial survival in vitro, and GlmU is also essential for mycobacterial survival in THP-1 cells as well as in guinea pigs. Depletion of GlmU from infected murine lungs, four weeks post infection, leads to significant reduction in the bacillary load); Mycobacterium tuberculosis [Soni 2015]
- physiological function (because the ST0452 protein is capable of catalyzing the last two reactions (Ec 2.3.1.157 and EC 2.7.7.23 (UDP-N-acetylglucosamine diphosphorylase)) of the bacteria-type four-step biosynthesis pathway of UDP-GlcNAc from fructose 6-phosphate, the ST0452 protein plays an important role for the bacteria-type UDP-GlcNAc biosynthesis pathway in this archaeon); Sulfurisphaera tokodaii [Zhang 2010]
- physiological function (essentiality of GlmU to mycobacterial survival); Mycobacterium tuberculosis [Zhou 2011]
- physiological function (the C- and N-terminal domains of bifunctional enzyme mycobacterial glucosamine 1-phosphate N-acetyltransferase/N-acetylglucosamine-1-phosphate uridyltransferase catalyze acetyltransferase and uridyltransferase (cf. EC 2.7.7.23) activities, respectively, and the final product is involved in peptidoglycan synthesis); Mycobacterium tuberculosis [Singh 2012]
- physiological function (the C-terminal domain of bifunctional GlmU catalyzes the transfer of an acetyl group from acetyl coenzyme A to glucosamine-1-phosphate to produce N-acetylglucosamine-1-phosphate. In the second step, the N-terminal domain of GlmU catalyzes the transfer of uridyl monophosphate from UTP to acetylglucosamine-1-phosphate to produce UDP-GlcNAc and diphosphate); Staphylococcus aureus, Haemophilus influenzae, Escherichia coli, Streptococcus pneumoniae [Green 2012]
- physiological function (the acetyl- and uridyltransferase activities of GlmUMtb are independently essential for bacterial survival in vitro, and GlmUMtb is also essential for mycobacterial survival in THP-1 cells as well as in guinea pigs. The administration of Oxa33, a novel oxazolidine derivative that specifically inhibits GlmUMtb, to infected mice results in significant decrease in the bacillary load. The synthesis of the two metabolic intermediates N-acetylglucosamine-1-phosphate (GlcNAc-1-P) and UDP-GlcNAc is catalyzed by the C- and N-terminal domains, respectively); Mycobacterium tuberculosis [Soni 2015]
- physiological function (the archaeal enzyme's high GalN-1-P AcTase activity, which is not detected on the bacterial and eukaryotic similar enzymes, supports the production of the UDP-GalNAc in archaeal cells); Sulfurisphaera tokodaii [Zhang 2015]
- physiological function (the bifunctional UDP-N-acetylglucosamine pyrophosphorylase/glucosamine-1-phosphate N-acetyltransferase enzyme GlmU is an essential gene in Yersinia); Yersinia pseudotuberculosis [Patin 2015]
- physiological function (the bifunctional enzyme N-acetylglucosamine-1-phosphate uridyltransferase, GlmU, catalyzes two-step formation of UDP-GlcNAc, an important precursor in bacterial peptidoglycan and lipopolysaccharide biosynthesis, which are important constituents of the cell wall of both Gram-positive and Gram-negative bacteria. The first activity of GlmU, the C-terminal domain (acetyltransferase), catalyzes the formation of N-acetylglucosamine-1-phosphate from glucosamine-1-phosphate using acetyl-CoA as the acetyl donor. The second activity of GlmU, the N-terminal and rate-limiting domain (uridyltransferase), catalyzes the formation of UDP-GlcNAc from GlcNAc-1-phosphate and uridine triphosphate, UTP); Xanthomonas oryzae [Min 2012]
- physiological function (the enzyme is one of the pathogen proteins that bind to human interleukin-8, IL-8. The binding interaction of mycobacterial proteins AtsG, GlmU and SahH with human IL-8 may indicate that these proteins participate in the modulation of the early events of infection with tubercle bacilli and could affect pathogen attachment to target cells. Interleukin-8 belongs to the family of CXC chemokines and functions as a chemoattractant and activator of different subsets of leukocytes); Mycobacterium tuberculosis [Dziadek 2016]

Post-translational modification:
- phosphoprotein (GlmU is a substrate of serine/theronine kinase Pkn B of Mycobacterium tuberculosis and is phosphorylated on threonine residues in region 414-439 in its C-terminal region. PknB-mediated phosphorylation signifcantly decreases the acetyltransferase activity of GlmU); Mycobacterium tuberculosis [Parikh 2009]
- phosphoprotein (the enzyme is regulated by PknB via phosphorylation at Thr418 causing downregulation of acetyltransferase activity leaving its uridyltransferase activity unaffected, identification of phosphorylation site by mass spectrometry); Mycobacterium tuberculosis [Jagtap 2012]

Variants:
- construction of Mycobacterium tuberculosis mutant strains overproducing GlmU allows determination of the contribution of the protein to mycobacterial entry into human neutrophils; Mycobacterium tuberculosis [Dziadek 2016]
- construction of expression vectors encoding a series of ST0452 C-terminal deletion mutants with hexahistidine tags at their C-termini, designated pST0452(DC005)H, pST0452(DC011)H, pST0452(DC021)H, pST0452(DC031)H, pST0452(DC041) H, pST0452(DC051)H, pST0452(DC071)H, pST0452 (DC121)H and pST0452(DC171)H. The deletion mutants retain the same tertiary structures as the wild-type ST0452 protein, but some show an altered thermostability, overview; Sulfurisphaera tokodaii [Zhang 2015]
- glucosamine-1-phosphate acetyltransferase activity of C-terminal deletion mutants DC005 and DC011 (deletion of the C-terminal 5 or 11 residues of the ST0452 protein) are respectively, 4.8 and 16.8 times higher than that of the wild-type ST0452 protein. The mutant enzyme DC011 (deletion of the C-terminal 11 residues of the ST0452 protein) shows little thermal stability at 80°C. The C-terminal domain of the ST0452 protein, with its LbetaH structure, appears to be essential for the formation of its trimeric form and, in turn, the high stability of the entire ST0452 protein. The deletion mutant enzymes DC021, DC031, DC041, DC071 and DC121, are produced in an insoluble form or aggregated immediately after purification. Mutant enzymes DC051 and DC171 can be expressed in a soluble form. Mutant enzyme DC051 becomes completely insoluble after 5 min treatment at 60°C, while mutant enzyme DC171 is insoluble after 5 min treatment at 70 °C; Sulfurisphaera tokodaii [Zhang 2015]
- A451R (site-directed mutagenesis, neither the single mutants A451R and R439T nor the double mutant A451R/R439T affect the acetyltransferase activity significantly); Mycobacterium tuberculosis [Jagtap 2012]
- A451R/R439T (site-directed mutagenesis, neither the single mutants A451R and R439T nor the double mutant A451R/R439T affect the acetyltransferase activity significantly); Mycobacterium tuberculosis [Jagtap 2012]
- C307S (site-directed mutagenesis); Yersinia pseudotuberculosis [Patin 2015]
- C380A (the acetyltransferase activity of the mutant is 2.6fold higher than that of the wild type enzyme); Bacillus subtilis [Wang 2017]
- C380A/C405S (the double mutant has an increased kcat/Km value compared to the wild type enzyme); Bacillus subtilis [Wang 2017]
- C405A (the mutant shows a slight increase in activity compared to the wild type enzyme); Bacillus subtilis [Wang 2017]
- C405S (the mutant has an increased kcat/Km value compared to the wild type enzyme); Bacillus subtilis [Wang 2017]
- E458A (site-directed mutagenesis, the mutant shows reduced activity compared to the wild-type enzyme, 86% of wild-type acetyltransferase activity is remaining); Mycobacterium tuberculosis [Zhou 2012]
- H308A (site-directed mutagenesis, the mutation diminishes both amino-sugar-1-P AcTase activities of the ST0452 protein. The mutant shows 7.7% and 0.7% of wild-type GalN-1-P AcTase and GlcN-1-P AcTase activity, respetively); Sulfurisphaera tokodaii [Zhang 2015]
- H308A (specific activity is 0.7% compared to the wild-type enzyme); Sulfurisphaera tokodaii [Zhang 2015]
- H374A (site-directed mutagenesis, the acetyltransferase active site mutant shows 1.7% of acetyltransferase activity and 96.7% of uridinyltransferase activity compared to the wild-type); Mycobacterium tuberculosis [Jagtap 2012]
- H374A (site-directed mutagenesis, the enzyme activity of the mutant is abolished by more than 90% of the wild-type acetyltransferase, and the affinity with the two substrates is completely lost); Mycobacterium tuberculosis [Zhou 2012]
- H374A (site-directed mutagenesis, the mutant shows highly reduced Vmax in acetyltransfer compared to the wild-type enzyme); Mycobacterium tuberculosis [Jagtap 2012]
- K337A (site-directed mutagenesis, the mutant enzyme shows slightly decreasing GalN-1-P AcTase activity and slightly increasing GlcN-1-P AcTase activity compared to the wild-type enzyme. The mutant shows 82.6% and 137.7% of wild-type GalN-1-P AcTase and GlcN-1-P AcTase activity, respetively); Sulfurisphaera tokodaii [Zhang 2015]
- K340A (site-directed mutagenesis, the mutant enzyme shows moderately decreasing GalN-1-P AcTase activity and moderately increasing GlcN-1-P AcTase activity compared to the wild-type enzyme. The mutant shows 63.3% and 147.1% of wild-type GalN-1-P AcTase and GlcN-1-P AcTase activity, respetively); Sulfurisphaera tokodaii [Zhang 2015]
- K340A (specific activity is 147.1% compared to the wild-type enzyme); Sulfurisphaera tokodaii [Zhang 2015]
- K362A (site-directed mutagenesis, the enzyme activity of the mutant is abolished by more than 90% of the wild-type acetyltransferase, and the affinity with the two substrates is completely lost); Mycobacterium tuberculosis [Zhou 2012]
- K377A (specific activity is 137.7% compared to the wild-type enzyme); Sulfurisphaera tokodaii [Zhang 2015]
- K403A (site-directed mutagenesis, the mutant shows reduced activity compared to the wild-type enzyme, 27% of wild-type acetyltransferase activity is remaining); Mycobacterium tuberculosis [Zhou 2012]
- K464A (site-directed mutagenesis, the mutant shows activity similar to the wild-type enzyme); Mycobacterium tuberculosis [Jagtap 2012]
- K464A (site-directed mutagenesis, the mutant still shows acetyltransferase activity, the mutant shows 105.6% acetyltransferase activity and 97.9% of uridinyltransferase activity compared to the wild-type); Mycobacterium tuberculosis [Jagtap 2012]
- K464A/W460A (site-directed mutagenesis, the mutant shows highly compromised activity compared to the wild-type enzyme); Mycobacterium tuberculosis [Jagtap 2012]
- N331A (site-directed mutagenesis, the mutant enzyme shows highly decreasing GalN-1-P AcTase activity and decreasing GlcN-1-P AcTase activity compared to the wild-type enzyme. The mutant shows 3.1% and 46.1% of wild-type GalN-1-P AcTase and GlcN-1-P AcTase activity, respetively); Sulfurisphaera tokodaii [Zhang 2015]
- N331A (specific activity is 46.1% compared to the wild-type enzyme); Sulfurisphaera tokodaii [Zhang 2015]
- N397A (site-directed mutagenesis, the acetyltransferase active site mutant shows 5.2% of acetyltransferase activity and 113.6% of uridinyltransferase activity compared to the wild-type); Mycobacterium tuberculosis [Jagtap 2012]
- N397A (site-directed mutagenesis, the mutant shows highly reduced Vmax in acetyltransfer compared to the wild-type enzyme); Mycobacterium tuberculosis [Jagtap 2012]
- N456A (site-directed mutagenesis, the mutant shows slightly reduced activity compared to the wild-type enzyme, 67% of wild-type acetyltransferase activity is remaining); Mycobacterium tuberculosis [Zhou 2012]
- R439T (site-directed mutagenesis, neither the single mutants A451R and R439T nor the double mutant A451R/R439T affect the acetyltransferase activity significantly); Mycobacterium tuberculosis [Jagtap 2012]
- R463A (site-directed mutagenesis, the mutant shows unaltered activity compared to the wild-type enzyme); Mycobacterium tuberculosis [Zhou 2012]
- S416A (site-directed mutagenesis, the acetyltransferase active site mutant shows 100.9% of acetyltransferase activity and 96.4% of uridinyltransferase activity compared to the wild-type); Mycobacterium tuberculosis [Jagtap 2012]
- S416A (site-directed mutagenesis, the mutant shows kinetics in acetyltransfer similar to the wild-type enzyme, S416 neither plays a role in catalysis nor in substrate binding); Mycobacterium tuberculosis [Jagtap 2012]
- S416A (site-directed mutagenesis, the mutant shows reduced activity compared to the wild-type enzyme, 65% of wild-type acetyltransferase activity is remaining); Mycobacterium tuberculosis [Zhou 2012]
- S474A (site-directed mutagenesis, the mutant shows unaltered activity compared to the wild-type enzyme); Mycobacterium tuberculosis [Zhou 2012]
- T296A (in vitro kinase assays show that the mutant protein is phosphorylated to the same extent as the wild-type GlmU); Mycobacterium tuberculosis [Parikh 2009]
- T308A/T309A/T311A (in vitro kinase assays show that the mutant protein is phosphorylated to the same extent as the wild-type GlmU); Mycobacterium tuberculosis [Parikh 2009]
- T324A/T341A/T347A (in vitro kinase assays show that the mutant protein is phosphorylated to the same extent as the wild-type GlmU); Mycobacterium tuberculosis [Parikh 2009]
- T365A/T368A/T370A (in vitro kinase assays show that the mutant protein is phosphorylated to the same extent as the wild-type GlmU); Mycobacterium tuberculosis [Parikh 2009]
- T376A/T401A/T406A/T407A (in vitro kinase assays show that the mutant protein is phosphorylated to the same extent as the wild-type GlmU); Mycobacterium tuberculosis [Parikh 2009]
- T414A/T418A/T425/T432A/T436A (in vitro kinase assays show that the mutant protein is not phosphorylated as the wild-type GlmU. These results confine PknB-mediated phosphorylation sites to a smaller region between amino acids 414 and 439 that harbors five threonines); Mycobacterium tuberculosis [Parikh 2009]
- T418A (site-directed mutagenesis, T418 is the most abundant phosphorylation site on GlmUMtb, acetyltransferase activity is completely abolishe); Mycobacterium tuberculosis [Jagtap 2012]
- T418A (site-directed mutagenesis, the acetyltransferase activity of mutant is severely compromised as compared with GlmUMtb wild-type, the mutant shows 2.4% acetyltransferase activity and 100.4% of uridinyltransferase activity compared to the wild-type); Mycobacterium tuberculosis [Jagtap 2012]
- T418E (site-directed mutagenesis, acetyltransferase activity of T418E mutant that mimics a phosphorylated Thr, is severely compromised compared to wild-type GlmUMtb); Mycobacterium tuberculosis [Jagtap 2012]
- T418E (site-directed mutagenesis, the acetyltransferase activity of the T418E mutant that mimics a phosphorylated Thr, is severely compromised as compared with GlmUMtb wild-type, the mutant shows 2.2% acetyltransferase activity and 109.2% of uridinyltransferase activity compared to the wild-type); Mycobacterium tuberculosis [Jagtap 2012]
- T418S (site-directed mutagenesis, the acetyltransferase activity of the mutant is compromised as compared with GlmUMtb wild-type, the mutant shows 19% acetyltransferase activity and 108.8% of uridinyltransferase activity compared to the wild-type); Mycobacterium tuberculosis [Jagtap 2012]
- T486A/T494A (in vitro kinase assays show that the mutant protein is phosphorylated to the same extent as the wild-type GlmU); Mycobacterium tuberculosis [Parikh 2009]
- T80S/Y97N (the mutant enzyme shows 6.5times-higher activity, compared to that of the wild-type ST0452 protein, revealing that these two substituted residues function cooperatively to increase N-acetylglucosamine-1-phosphate uridyltransferase activity); Sulfurisphaera tokodaii [Honda 2018]
- V385C/C405S (the double mutant has an increased kcat/Km value compared to the wild type enzyme); Bacillus subtilis [Wang 2017]
- W460A (site-directed mutagenesis, the enzyme activity of the mutant is abolished by more than 90% of the wild-type acetyltransferase, and the affinity with the two substrates is completely lost); Mycobacterium tuberculosis [Zhou 2012]
- W460A (site-directed mutagenesis, the mutant displays almost complete loss in acetyltransferase activity, the mutant shows 8.4% acetyltransferase activity and 99.8% of uridinyltransferase activity compared to the wild-type); Mycobacterium tuberculosis [Jagtap 2012]
- W460A (site-directed mutagenesis, the mutant shows highly compromised activity compared to the wild-type enzyme); Mycobacterium tuberculosis [Jagtap 2012]
- W460A/K64A (site-directed mutagenesis, the mutant shows 7.8% acetyltransferase activity and 104.7% of uridinyltransferase activity compared to the wild-type); Mycobacterium tuberculosis [Jagtap 2012]
- Y103N (mutant enzyme shows increased GlcNAc-1-P UTase activity); Sulfurisphaera tokodaii [Honda 2017]
- Y311A (site-directed mutagenesis, the mutant enzyme shows highly decreasing GalN-1-P AcTase activity and increasing GlcN-1-P AcTase activity compared to the wild-type enzyme. The mutant shows 3.3% and 118.4% of wild-type GalN-1-P AcTase and GlcN-1-P AcTase activity, respetively); Sulfurisphaera tokodaii [Zhang 2015]
- Y311A (specific activity is 118.4% compared to the wild-type enzyme); Sulfurisphaera tokodaii [Zhang 2015]
- Y398A (site-directed mutagenesis, the enzyme activity of the mutant is abolished by more than 90% of the wild-type acetyltransferase, and the affinity with the two substrates is completely lost); Mycobacterium tuberculosis [Zhou 2012]
- Y97A (mutant enzyme exhibits the highest activity of the single-mutant proteins); Sulfurisphaera tokodaii [Honda 2017]
- Y97N (the mutant enzyme exhibits over 4 times higher N-acetylglucosamine-1-phosphate uridyltransferase activity, compared with that of the wild-type ST0452 protein. The three-dimensional structure of the Y97N protein is not changed by this substitution but the interactions with the substrate are slightly modified, which might cause the activity to increase. The crystal structure of the Y97N protein shows that positions 146 (Glu) and 80 (Thr) form interactions with GlcNAc, and an engineering strategy is applied to these residues to increase activity); Sulfurisphaera tokodaii [Honda 2018]

Subunits:
- C324 does not form a disulphide bond with any other cysteine. This is consistent with the replacement of C307 by a serine in Y. pestis and the great distance between the three other cysteines (C296, C301 and C385) and C324; Yersinia pseudotuberculosis [Patin 2015]
- the enzyme contains the the N-terminal nucleotidylyltransferase domain (residues 1210) and the C-terminal acetyltransferase domain (residues 211401), respectively. Comparisons of the crystal structures of the ST0452 protein, PDB ID GGO, and Escherichia coli protein EcGlmU2, PDB ID 2OI5, comparison with ST0452 mutant enzymes, overview. Despite the structural similarities between the N- and C-termini of the ST0452 protein and those of Escherichia coli EcGlmU, the thermostabilities of the two proteins differ greatly, as EcGlmU is a mesophilic enzyme. The structures of these proteins do not correlate directly with their thermostability. The distance between the GlcN-1-P AcTase and GlcNAc-1-P UTase catalytic centers is smaller in the ST0452 protein than the mesophilic bacterial GlmU; Sulfurisphaera tokodaii [Zhang 2015]
- x * 52000, SDS-PAGE; Escherichia coli, Bacillus subtilis [Wang 2017]
- x * 52965, recombinant His6-tagged enzyme, SDS-PAGE and mass spectrometry; Yersinia pseudotuberculosis [Patin 2015]
- x * 54100,, recombinant Histagged GlmU, SDS-PAGE; Mycobacterium tuberculosis [Zhou 2012]
- heterotrimer; Staphylococcus aureus, Haemophilus influenzae, Escherichia coli, Streptococcus pneumoniae [Green 2012]
- homotrimer (crystal structure); Mycobacterium tuberculosis [Parikh 2009, Mochalkin 2008]
- trimer; Escherichia coli [Olsen 2001a]
- trimer (1 * 37100 + 1 * 24700, uridyltransferase and acetyltransferase in separate domains, SDS-PAGE); Escherichia coli [Pompeo 2001]
- trimer (2 * 49000 or 3 * 49000, dimer or trimer of identical subunits, gel filtration); Escherichia coli [Mengin-Lecreulx 1994]
- trimer (GlmU has a conserved two-domain architecture, one monomer per asymmetric unit, and a trimeric quaternary structure, modeling of acetyl-CoA bound to the C-terminal domain, overview); Mycobacterium tuberculosis [Jagtap 2012]
- trimer (the C-terminal domain of the ST0452 protein, with its LbetaH structure, appears to be essential for the formation of its trimeric form and, in turn, the high stability of the entire ST0452 protein); Sulfurisphaera tokodaii [Zhang 2015]
- trimer (two-domain architecture of GlmU, one monomer per asymmetric unit, and a trimeric quaternary structure known for GlmU proteins); Mycobacterium tuberculosis [Jagtap 2012]

References:
[Mengin-Lecreulx 1994] Mengin-Lecreulx, D.; van Heijenoort, J. Copurification of glucosamine-1-phosphate acetyltransferase and N-acetylglucosamine-1-phosphate uridyltransferase activities of Escherichia coli: characterization of the glmU gene product as a bifunctional enzyme catalyzing two subsequent steps in the pathway for UDP-N-acetylglucosamine synthesis (1994), J. Bacteriol., 176, 5788-5795.
[Olsen 2001a] Olsen, L.R.; Tian, Y.; Roderick, S.L. Purification, crystallization and preliminary x-ray data for Escherichia coli GlmU: a bifunctional acetyltransferase/uridyltransferase (2001), Acta Crystallogr. Sect. D, 57, 296-297.
[Pompeo 2001] Pompeo, F.; Bourne, Y.; Van Heijenoort, J.; Fassy, F.; Mengin-Lecreulx, D. Dissection of the bifunctional Escherichia coli N-acetylglucosamine-1-phosphate uridyltransferase enzyme into autonomously functional domains and evidence that trimerization is absolutely required for glucosamine-1-phosphate acetyltransferase activity and cell growth (2001), J. Biol. Chem., 276, 3833-3839.
[Parikh 2009] Parikh, A.; Verma, S.K.; Khan, S.; Prakash, B.; Nandicoori, V.K. PknB-mediated phosphorylation of a novel substrate, N-acetylglucosamine-1-phosphate uridyltransferase, modulates its acetyltransferase activity (2009), J. Mol. Biol., 386, 451-464.
[Mochalkin 2008] Mochalkin, I.; Lightle, S.; Narasimhan, L.; Bornemeier, D.; Melnick, M.; Vanderroest, S.; McDowell, L. Structure of a small-molecule inhibitor complexed with GlmU from Haemophilus influenzae reveals an allosteric binding site (2008), Protein Sci., 17, 577-582.
[Zhou 2011] Zhou, Y.; Xin, Y.; Sha, S.; Ma, Y. Kinetic properties of Mycobacterium tuberculosis bifunctional GlmU (2011), Arch. Microbiol., 193, 751-757.
[Green 2012] Green, O.M.; McKenzie, A.R.; Shapiro, A.B.; Otterbein, L.; Ni, H.; Patten, A.; Stokes, S.; Albert, R.; Kawatkar, S.; Breed, J. Inhibitors of acetyltransferase domain of N-acetylglucosamine-1-phosphate-uridyltransferase/glucosamine-1-phosphate-acetyltransferase (GlmU). Part 1: Hit to lead evaluation of a novel arylsulfonamide series (2012), Bioorg. Med. Chem. Lett., 22, 1510-1519.
[Min 2012] Min, J.; Lin, D.; Zhang, Q.; Zhang, J.; Yu, Z. Structure-based virtual screening of novel inhibitors of the uridyltransferase activity of Xanthomonas oryzae pv. oryzae GlmU (2012), Eur. J. Med. Chem., 53, 150-158.
[Zhou 2012] Zhou, Y.; Yu, W.; Zheng, Q.; Xin, Y.; Ma, Y. Identification of amino acids involved in catalytic process of M. tuberculosis GlmU acetyltransferase (2012), Glycoconj. J., 29, 297-303.
[Buurman 2011] Buurman, E.T.; Andrews, B.; Gao, N.; Hu, J.; Keating, T.A.; Lahiri, S.; Otterbein, L.R.; Patten, A.D.; Stokes, S.S.; Shapiro, A.B. In vitro validation of acetyltransferase activity of GlmU as an antibacterial target in Haemophilus influenzae (2011), J. Biol. Chem., 286, 40734-40742.
[Jagtap 2012] Jagtap, P.K.; Soni, V.; Vithani, N.; Jhingan, G.D.; Bais, V.S.; Nandicoori, V.K.; Prakash, B. Substrate bound crystal structures reveal features unique to Mycobacterium tuberculosis N-acetyl-glucosamine-1-phosphate uridyltransferase and a catalytic mechanism for acetyltransfer (2012), J. Biol. Chem., 287, 39524-39537.
[Singh 2012] Singh, V.K.; Das, K.; Seshadri, K. Kinetic modelling of GlmU reactions - prioritization of reaction for therapeutic application (2012), PLoS ONE, 7, e43969.
[Zhang 2010] Zhang, Z.; Akutsu, J.; Kawarabayasi, Y. Identification of novel acetyltransferase activity on the thermostable protein ST0452 from Sulfolobus tokodaii strain 7 (2010), J. Bacteriol., 192, 3287-3293.
[Zhang 2015] Zhang, Z.; Shimizu, Y.; Kawarabayasi, Y. Characterization of the amino acid residues mediating the unique amino-sugar-1-phosphate acetyltransferase activity of the archaeal ST0452 protein (2015), Extremophiles, 19, 417-427.
[Patin 2015] Patin, D.; Bayliss, M.; Mengin-Lecreulx, D.; Oyston, P.; Blanot, D. Purification and biochemical characterisation of GlmU from Yersinia pestis (2015), Arch. Microbiol., 197, 371-378.
[Dziadek 2016] Dziadek, B.; Brzostek, A.; Grzybowski, M.; Fol, M.; Krupa, A.; Kryczka, J.; Plocinski, P.; Kurdowska, A.; Dziadek, J. Mycobacterium tuberculosis AtsG (Rv0296c), GlmU (Rv1018c) and SahH (Rv3248c) proteins function as the human IL-8-binding effectors and contribute to pathogen entry into human neutrophils (2016), PLoS ONE, 11, e0148030.
[Soni 2015] Soni, V.; Upadhayay, S.; Suryadevara, P.; Samla, G.; Singh, A.; Yogeeswari, P.; Sriram, D.; Nandicoori, V.K. Depletion of M. tuberculosis GlmU from infected murine lungs effects the clearance of the pathogen (2015), PLoS Pathog., 11, e1005235.
[Rani 2015] Rani, C.; Mehra, R.; Sharma, R.; Chib, R.; Wazir, P.; Nargotra, A.; Khan, I.A. High-throughput screen identifies small molecule inhibitors targeting acetyltransferase activity of Mycobacterium tuberculosis GlmU (2015), Tuberculosis, 95, 664-677.
[Honda 2018] Honda, Y.; Nakano, S.; Ito, S.; Dadashipour, M.; Zhang, Z.; Kawarabayasi, Y. Improvement of ST0452 N-acetylglucosamine-1-phosphate uridyltransferase activity by the cooperative effect of two single mutations identified through structure-based protein engineering (2018), Appl. Environ. Microbiol., 84, e002213-18 .
[Honda 2017] Honda, Y.; Zang, Q.; Shimizu, Y.; Dadashipour, M.; Zhang, Z.; Kawarabayasi, Y. Increasing the thermostable sugar-1-phosphate nucleotidylyltransferase activities of the archaeal ST0452 protein through site saturation mutagenesis of the 97th amino acid position (2017), Appl. Environ. Microbiol., 83, e02291-16 .
[Sharma 2016b] Sharma, R.; Rani, C.; Mehra, R.; Nargotra, A.; Chib, R.; Rajput, V.; Kumar, S.; Singh, S.; Sharma, P.; Khan, I. Identification and characterization of novel small molecule inhibitors of the acetyltransferase activity of Escherichia coli N-acetylglucosamine-1-phosphate-uridyltransferase/glucosamine-1-phosphate-acetyltransferase (GlmU) (2016), Appl. Microbiol. Biotechnol., 100, 3071-3085 .
[Craggs 2018] Craggs, P.D.; Mouilleron, S.; Rejzek, M.; de Chiara, C.; Young, R.J.; Field, R.A.; Argyrou, A.; de Carvalho, L.P.S. The Mechanism of acetyl transfer catalyzed by Mycobacterium tuberculosis GlmU (2018), Biochemistry, 57, 3387-3401 .
[Sharma 2016c] Sharma, R.; Lambu, M.R.; Jamwal, U.; Rani, C.; Chib, R.; Wazir, P.; Mukherjee, D.; Chaubey, A.; Khan, I.A. Escherichia coli N-acetylglucosamine-1-phosphate-uridyltransferase/glucosamine-1-phosphate-acetyltransferase (GlmU) inhibitory activity of terreic acid isolated from Aspergillus terreus (2016), J. Biomol. Screen., 21, 342-353 .
[Wang 2017] Wang, M.; Huang, M.; Gu, H.; Li, S.; Ma, Y.; Wang, J. Mutational analysis to identify the residues essential for the acetyltransferase activity of GlmU in Bacillus subtilis (2017), RSC Adv., 7, 13858-13867 .